MNXR95287: Acnacngalgbside hs transport

Reaction: Disialyl galactosylgloboside [side 1] = Disialyl galactosylgloboside [side 2]
Mass and charge balanced. Transport between compartments.
Compounds:
- Disialyl galactosylgloboside (MNXM163357; biggM:acnacngalgbside_cho)

The same reaction in each source database:
- BiGG ACNACNGALGBSIDEte_cho (Acnacngalgbside hs transport): Disialyl galactosylgloboside [extracellular] = Disialyl galactosylgloboside [cytosol]
- BiGG ACNACNGALGBSIDEtg_cho (Acnacngalgbside hs intracellular transport): Disialyl galactosylgloboside [Golgi] = Disialyl galactosylgloboside [cytosol]
- BiGG EX_acnacngalgbside_cho_e (Disialyl galactosylgloboside (cho) exchange): Disialyl galactosylgloboside [model boundary] = Disialyl galactosylgloboside [extracellular]
